# L-phenylalanine,tetrahydrobiopterin:oxygen oxidoreductase (3-hydroxylating)
KEGG reaction R10729

Equation
L-Phenylalanine + Tetrahydrobiopterin + Oxygen <=> 3-Hydroxy-L-phenylalanine + 4a-Hydroxytetrahydrobiopterin

Compounds
Oxygen (C00007, O2)
L-Phenylalanine (C00079, C9H11NO2)
Tetrahydrobiopterin (C00272, C9H15N5O3)
4a-Hydroxytetrahydrobiopterin (C15522, C9H15N5O4)
3-Hydroxy-L-phenylalanine (C20807, C9H11NO3)

Substrate-product pairs
L-Phenylalanine / 3-Hydroxy-L-phenylalanine (RC00490)

Enzymes
phenylalanine 3-monooxygenase (EC 1.14.16.7)

Cross-references
RHEA: 41535
